Depyrimidination

Organism: Homo sapiens
Source: Reactome R-HSA-73928; GO: depyrimidination (GO:0045008)

Depyrimidination of a damaged nucleotide in DNA is mediated by a pyrimidine-specific DNA glycosylase. The glycosylase cleaves the N-C1' glycosidic bond between the damaged DNA base and the deoxyribose sugar generating a free base and an abasic i.e. apurinic/apyrimidinic (AP) site (Lindahl and Wood 1999).
PMID: 10583946

Part of: Base-Excision Repair, AP Site Formation
Contains the pathways:
- Recognition and association of DNA glycosylase with site containing an affected pyrimidine (followed by: Cleavage of the damaged pyrimidine)
- Cleavage of the damaged pyrimidine

Genes (sub-pathways included) (41): ACD, H2AB1, H2AC14, H2AC18, H2AC20, H2AC4, H2AC6, H2AC7, H2AJ, H2AX, H2AZ2, H2BC1, H2BC11, H2BC12, H2BC12L, H2BC13, H2BC14, H2BC15, H2BC17, H2BC21, H2BC26, H2BC3, H2BC4, H2BC5, H2BC9, H3-4, H4C1, MBD4, NEIL1, NEIL2, NEIL3, NTHL1, OGG1, POT1, SMUG1, TDG, TERF1, TERF2, TERF2IP, TINF2, UNG